Category: cleavage furrow
Organism: Homo sapiens
Source: Ramilowski location, location

Members (29):
1. CEP55, DCTN3, ECT2, FSD1, ITGB1, MASTL, MYLK, NDE1, PITPNM1, PKN1, PKN2, PLCD3, PLEKHG6, PLK4, PPP1CC, RAB11A, RAB11FIP3, RAB11FIP4, RAB21, RACGAP1, RALA, RDX, RHOA, RHOB, RHOC, SEPTIN2, SEPTIN6, SEPTIN7, SSH1